8,9-epoxyeicosatrienoic acid
organism not stated, Comparative Toxicogenomics Database, MeSH C050715

Interactions in context:
- [CYP2C8 protein modified form co-treated with FDX1 protein co-treated with FDXR protein] results in increased abundance of 8,9-epoxyeicosatrienoic acid (PMID 25160618)
